P2RX6: pathway-derived functional interactions
Reactome functional interaction network. Organism: Homo sapiens.

P2RX6 is acted on by [expression control] STAT1.